Biological synthesis of ectoine in Leptospirillum
Integrative Multi-Omics Identify Key Secondary Metabolites Linked to Acid Tolerance in Leptospirillum ferriphilum. Yiran Li, et al. Microorganisms. 2025 Nov;13(11). PMC12654047, F3

Biological synthesis of ectoine in Leptospirillum. (A) Clustering phylogenetic tree of synthetic gene cluster of ectoine in Leptospirillum. Colored modules represent genes with significant roles, while white modules represent genes with unknown functions. (B) The complete synthesis pathway of ectoine
